OR7G2 (Homo sapiens): relations recorded in Comparative Toxicogenomics Database

OR7G2 is affected by benzo[a]pyrene [PMID 27901495].